Curated chemical-gene interactions, Comparative Toxicogenomics Database (part 4 of 12)
Organism: Rattus norvegicus

- 18alpha-glycyrrhetinic acid inhibits the reaction [[bisphenol A affects glutathione metabolic process] which results in decreased abundance of the compound], in Brain (PMID 35699857)
- [1-Methyl-4-phenylpyridinium affects glutathione metabolic process] which results in decreased abundance of the compound, in PC12 Cells (PMID 33737050)
- 2-(1',2',3',4'-tetrahydroxybutyl)thiazolidine-4-carboxylic acid inhibits the reaction [[Chlorodiphenyl (54% Chlorine) affects glutathione metabolic process] which results in decreased abundance of the compound], in Testis (PMID 35822628)
- 2-(2-chlorophenyl)-4-methyl-5-(pyridin-2-ylmethyl)-1H-pyrazolo(4,3-c)pyridine-3,6(2H,5H)-dione inhibits the reaction [[Nifedipine results in increased glutathione metabolic process] which results in decreased abundance of the compound], in Kidney, Epithelial Cells, Cell Line (PMID 32522578)
- [2,2'-dithienyl diselenide results in increased glutathione metabolic process] which results in increased oxidation of the compound, in Brain, Subcellular Fractions (PMID 22180340)
- [2,3-dimethoxy-1,4-naphthoquinone results in increased glutathione metabolic process] which results in decreased abundance of the compound, in Liver (PMID 20803752)
- [2,4-dichlorophenoxyacetic acid isooctyl ester results in increased abundance of 2,4-Dichlorophenoxyacetic Acid] promotes the reaction [[Ethanol affects glutathione metabolic process] which results in decreased abundance of the compound], in Blood (PMID 36085217)
- [2,4-dichlorophenoxyacetic acid isooctyl ester results in increased abundance of 2,4-Dichlorophenoxyacetic Acid] promotes the reaction [[Ethanol affects glutathione metabolic process] which results in decreased abundance of the compound], in Liver (PMID 36085217)
- [2,4-dichlorophenoxyacetic acid isooctyl ester results in increased abundance of 2,4-Dichlorophenoxyacetic Acid] promotes the reaction [[Ethanol affects glutathione metabolic process] which results in decreased abundance of the compound], in Kidney (PMID 36085217)
- [2,4-dichlorophenoxyacetic acid isooctyl ester results in increased abundance of 2,4-Dichlorophenoxyacetic Acid] promotes the reaction [[Ethanol affects glutathione metabolic process] which results in decreased abundance of the compound], in Heart (PMID 36085217)
- [2,4-dichlorophenoxyacetic acid isooctyl ester results in increased abundance of 2,4-Dichlorophenoxyacetic Acid] promotes the reaction [[Ethanol affects glutathione metabolic process] which results in decreased abundance of the compound], in Brain (PMID 36085217)
- [2,4-dichlorophenoxyacetic acid isooctyl ester results in increased abundance of 2,4-Dichlorophenoxyacetic Acid] promotes the reaction [[Ethanol affects glutathione metabolic process] which results in decreased abundance of the compound], in Lung (PMID 36085217)
- [2,4-dichlorophenoxyacetic acid isooctyl ester results in increased abundance of 2,4-Dichlorophenoxyacetic Acid] promotes the reaction [[Ethanol affects glutathione metabolic process] which results in decreased abundance of the compound], in Testis (PMID 36085217)
- [[2,4-dichlorophenoxyacetic acid isooctyl ester results in increased abundance of 2,4-Dichlorophenoxyacetic Acid] which affects glutathione metabolic process] which results in decreased abundance of the compound, in Blood (PMID 36085217)
- [[2,4-dichlorophenoxyacetic acid isooctyl ester results in increased abundance of 2,4-Dichlorophenoxyacetic Acid] which affects glutathione metabolic process] which results in decreased abundance of the compound, in Liver (PMID 36085217)
- [[2,4-dichlorophenoxyacetic acid isooctyl ester results in increased abundance of 2,4-Dichlorophenoxyacetic Acid] which affects glutathione metabolic process] which results in decreased abundance of the compound, in Kidney (PMID 36085217)
- [[2,4-dichlorophenoxyacetic acid isooctyl ester results in increased abundance of 2,4-Dichlorophenoxyacetic Acid] which affects glutathione metabolic process] which results in decreased abundance of the compound, in Heart (PMID 36085217)
- [[2,4-dichlorophenoxyacetic acid isooctyl ester results in increased abundance of 2,4-Dichlorophenoxyacetic Acid] which affects glutathione metabolic process] which results in decreased abundance of the compound, in Brain (PMID 36085217)
- [[2,4-dichlorophenoxyacetic acid isooctyl ester results in increased abundance of 2,4-Dichlorophenoxyacetic Acid] which affects glutathione metabolic process] which results in decreased abundance of the compound, in Lung (PMID 36085217)
- [[2,4-dichlorophenoxyacetic acid isooctyl ester results in increased abundance of 2,4-Dichlorophenoxyacetic Acid] which affects glutathione metabolic process] which results in decreased abundance of the compound, in Testis (PMID 36085217)
- [2,5-hexanedione affects glutathione metabolic process] which results in decreased abundance of the compound, in Spinal Cord (PMID 32522579)
- [2,5-hexanedione affects glutathione metabolic process] which results in decreased abundance of the compound, in Sciatic Nerve (PMID 32860822)
- [2-Acetylaminofluorene results in increased glutathione metabolic process] which results in decreased abundance of the compound, in Liver (PMID 26364502)
- [2-butenal affects glutathione metabolic process] which results in decreased abundance of the compound, in Liver (PMID 33749501)
- 2-chloro-5-nitrobenzanilide inhibits the reaction [caryophyllene inhibits the reaction [[lipopolysaccharide, E coli O55-B5 affects glutathione metabolic process] which results in decreased abundance of the compound]], in Brain, Neuroglia, Cell Line, Transformed (PMID 30529211)
- 2-hydroxy-4-methoxy benzoic acid inhibits the reaction [[Streptozocin affects glutathione metabolic process] which results in decreased abundance of the compound], in Plasma (PMID 23716880)
- 2-hydroxy-4-methoxy benzoic acid inhibits the reaction [[Streptozocin affects glutathione metabolic process] which results in decreased abundance of the compound], in Erythrocytes (PMID 23716880)
- 2-tert-butylhydroquinone inhibits the reaction [[Cisplatin affects glutathione metabolic process] which results in decreased abundance of the compound], in Testis (PMID 32565124)
- 2-tert-butylhydroquinone inhibits the reaction [[Cisplatin affects glutathione metabolic process] which results in decreased abundance of the compound], in Epididymis (PMID 32565124)
- 3-(indol-3-yl)propionic acid inhibits the reaction [[Chlorpyrifos affects glutathione metabolic process] which results in decreased abundance of the compound], in Testis (PMID 34678318)
- 3-(indol-3-yl)propionic acid inhibits the reaction [[Chlorpyrifos affects glutathione metabolic process] which results in decreased abundance of the compound], in Hypothalamus (PMID 34678318)
- 3-(indol-3-yl)propionic acid inhibits the reaction [[Chlorpyrifos affects glutathione metabolic process] which results in decreased abundance of the compound], in Epididymis (PMID 34678318)
- 3-(indol-3-yl)propionic acid inhibits the reaction [[Epirubicin affects glutathione metabolic process] which results in decreased abundance of the compound], in Hypothalamus (PMID 36822302)
- 3-(indol-3-yl)propionic acid inhibits the reaction [[Epirubicin affects glutathione metabolic process] which results in decreased abundance of the compound], in Ovary (PMID 36822302)
- 3-(indol-3-yl)propionic acid inhibits the reaction [[Epirubicin affects glutathione metabolic process] which results in decreased abundance of the compound], in Uterus (PMID 36822302)
- [3-methylglutaric acid affects glutathione metabolic process] which results in decreased abundance of the compound, in Liver (PMID 32169667)
- [3-nitropropionic acid affects glutathione metabolic process] which results in decreased abundance of the compound, in Hippocampus (PMID 39326639)
- [3-nitropropionic acid affects glutathione metabolic process] which results in decreased abundance of the compound, in Corpus Striatum (PMID 39326639)
- 4,6-dimorpholino-N-(4-nitrophenyl)-1,3,5-triazin-2-amine inhibits the reaction [[Diethylhexyl Phthalate results in increased glutathione metabolic process] which results in decreased abundance of the compound], in Hepatocytes, Cell Line (PMID 35460826)
- 4-methyl-2-((2-methylbenzyl) amino)-1,3-thiazole-5-carboxylic acid inhibits the reaction [[Streptozocin affects glutathione metabolic process] which results in decreased abundance of the compound], in Pancreas (PMID 29233026)
- 5,3'-dihydroxy-3,6,7,4',5'-pentamethoxyflavone inhibits the reaction [[Streptozocin affects glutathione metabolic process] which results in decreased abundance of the compound], in Retina (PMID 25986969)
- 5,7,3',4'-tetramethylluteolin inhibits the reaction [[lead acetate affects glutathione metabolic process] which results in decreased abundance of the compound], in Cerebral Cortex (PMID 32208856)
- [5-hydroxypyrazinoic acid affects glutathione metabolic process] which results in decreased abundance of the compound, in Liver (PMID 28425350)
- 5-Methoxypsoralen inhibits the reaction [[Isoproterenol affects glutathione metabolic process] which results in decreased abundance of the compound], in Plasma (PMID 35815753)
- 6-hydroxy-2,5,7,8-tetramethylchroman-2-carboxylic acid inhibits the reaction [[Hydrogen Peroxide co-treated with Enzymes and Coenzymes] promotes the reaction [[Flutamide affects glutathione metabolic process] which results in decreased abundance of the compound]], in Hepatocytes, Cells, Cultured (PMID 25371773)
- [6-hydroxy-5-((p- sulfophenyl)azo)-2-naphthalenesulfonic acid disodium salt affects glutathione metabolic process] which results in increased abundance of the compound, in Mammary Glands, Animal (PMID 39197506)
- 6-hydroxy-5-((p- sulfophenyl)azo)-2-naphthalenesulfonic acid disodium salt affects the reaction [[Methylnitrosourea affects glutathione metabolic process] which results in increased abundance of the compound], in Mammary Glands, Animal (PMID 39197506)
- [7,8-Dihydro-7,8-dihydroxybenzo(a)pyrene 9,10-oxide affects glutathione metabolic process] which results in decreased abundance of the compound, in Hippocampus, Neurons, Cells, Cultured (PMID 39826883)
- [7-hydroxycoumarin affects glutathione metabolic process] which results in increased abundance of the compound, in Kidney (PMID 33522649)
- 7-hydroxycoumarin inhibits the reaction [[Cisplatin affects glutathione metabolic process] which results in decreased abundance of the compound], in Kidney (PMID 33522649)
- 7-hydroxycoumarin inhibits the reaction [[Glycerol affects glutathione metabolic process] which results in decreased abundance of the compound], in Kidney (PMID 34409680)
- [9,10-Dimethyl-1,2-benzanthracene affects glutathione metabolic process] which results in decreased abundance of the compound, in Plasma (PMID 31476248, 33759307)
- [9,10-Dimethyl-1,2-benzanthracene affects glutathione metabolic process] which results in decreased abundance of the compound, in Liver (PMID 32623939, 33063951)
- [9,10-Dimethyl-1,2-benzanthracene affects glutathione metabolic process] which results in decreased abundance of the compound, in Mammary Glands, Animal (PMID 31476248, 33759307)
- [9,10-Dimethyl-1,2-benzanthracene affects glutathione metabolic process] which results in decreased abundance of the compound, in Serum (PMID 33063951)
- [9,10-Dimethyl-1,2-benzanthracene affects glutathione metabolic process] which results in decreased abundance of the compound, in Breast (PMID 34896434)
- [9,10-Dimethyl-1,2-benzanthracene affects glutathione metabolic process] which results in decreased abundance of the compound, in Kidney (PMID 32623939)
- [abamectin affects glutathione metabolic process] which results in decreased abundance of the compound, in Liver (PMID 31739238)
- [abamectin affects glutathione metabolic process] which results in decreased abundance of the compound, in Brain (PMID 31739238)
- [abamectin results in increased glutathione metabolic process] which results in decreased abundance of the compound, in Testis (PMID 34748272)
- [Acetaminophen affects glutathione metabolic process] which results in decreased abundance of the compound, in Liver (PMID 29441826, 33350580, 33882750)
- [acetamiprid affects glutathione metabolic process] which results in decreased abundance of the compound, in Prosencephalon (PMID 37350525)
- [acetamiprid affects glutathione metabolic process] which results in decreased abundance of the compound, in Mesencephalon (PMID 37350525)
- [acetamiprid affects glutathione metabolic process] which results in decreased abundance of the compound, in Rhombencephalon (PMID 37350525)
- Acetates inhibits the reaction [[[Streptozocin co-treated with Fructose] affects glutathione metabolic process] which results in decreased abundance of the compound], in Plasma (PMID 34656705)
- Acetates inhibits the reaction [[[Streptozocin co-treated with Fructose] affects glutathione metabolic process] which results in decreased abundance of the compound], in Hypothalamus (PMID 34656705)
- Acetates inhibits the reaction [[[Streptozocin co-treated with Fructose] affects glutathione metabolic process] which results in decreased abundance of the compound], in Pituitary Gland (PMID 34656705)
- Acetates inhibits the reaction [[[Streptozocin co-treated with Fructose] affects glutathione metabolic process] which results in decreased abundance of the compound], in Ovary (PMID 34656705)
- [Acetic Acid affects glutathione metabolic process] which results in decreased abundance of the compound, in Colon (PMID 29187079)
- [Acetic Acid affects glutathione metabolic process] which results in decreased abundance of the compound, in Gastric Mucosa (PMID 33245926)
- [Acetic Acid affects glutathione metabolic process] which results in decreased abundance of the compound, in Stomach (PMID 33741339)
- [Acetic Acid results in increased glutathione metabolic process] which results in decreased abundance of the compound, in Colon (PMID 26276312, 35595039)
- acetovanillone inhibits the reaction [[Mitogens results in increased glutathione metabolic process] which results in decreased abundance of the compound], in Liver (PMID 29760339)
- acetyl-11-ketoboswellic acid inhibits the reaction [[Benzo(a)pyrene affects glutathione metabolic process] which results in decreased abundance of the compound], in Lung (PMID 35437857)
- [Acetylcysteine affects glutathione metabolic process] which results in increased abundance of the compound, in Cerebral Cortex (PMID 26079211)
- Acetylcysteine inhibits the reaction [[Acetaminophen affects glutathione metabolic process] which results in decreased abundance of the compound], in Liver (PMID 33882750)
- Acetylcysteine inhibits the reaction [[Arsenic Trioxide affects glutathione metabolic process] which results in increased abundance of the compound], in Hepatocytes, Cells, Cultured (PMID 24634002)
- Acetylcysteine inhibits the reaction [[Asbestos, Crocidolite affects glutathione metabolic process] which results in decreased abundance of the compound], in Pleura, Epithelial Cells, Cells, Cultured (PMID 26368632)
- Acetylcysteine inhibits the reaction [[bisphenol A affects glutathione metabolic process] which results in decreased abundance of the compound], in Kidney (PMID 30641872)
- Acetylcysteine inhibits the reaction [[bisphenol A affects glutathione metabolic process] which results in decreased abundance of the compound], in Liver (PMID 30641872)
- Acetylcysteine inhibits the reaction [[[Cadmium Chloride results in increased abundance of Cadmium] which affects glutathione metabolic process] which results in decreased abundance of the compound], in PC12 Cells (PMID 34767868)
- Acetylcysteine inhibits the reaction [[Chlorpyrifos affects glutathione metabolic process] which results in decreased abundance of the compound], in Serum (PMID 34425170)
- Acetylcysteine inhibits the reaction [[chlorpyrifos-methyl affects glutathione metabolic process] which results in decreased abundance of the compound], in Serum (PMID 34425170)
- Acetylcysteine inhibits the reaction [[Dichlorvos results in increased glutathione metabolic process] which results in decreased abundance of the compound], in Liver, Hepatocytes, Cells, Cultured (PMID 29143438)
- Acetylcysteine inhibits the reaction [[Dimethoate affects glutathione metabolic process] which results in decreased abundance of the compound], in Testis (PMID 26769589)
- Acetylcysteine inhibits the reaction [[Fenitrothion results in increased glutathione metabolic process] which results in decreased abundance of the compound], in Serum (PMID 31173782)
- Acetylcysteine inhibits the reaction [[Fenitrothion results in increased glutathione metabolic process] which results in decreased abundance of the compound], in Brain (PMID 30639957)
- Acetylcysteine inhibits the reaction [[Hydrogen Peroxide co-treated with Enzymes and Coenzymes] promotes the reaction [[Flutamide affects glutathione metabolic process] which results in decreased abundance of the compound]], in Hepatocytes, Cells, Cultured (PMID 25371773)
- Acetylcysteine inhibits the reaction [[Hydrogen Peroxide results in increased glutathione metabolic process] which results in decreased abundance of the compound], in Oligodendroglia, Cells, Cultured (PMID 15228596)
- Acetylcysteine inhibits the reaction [[Hydrogen Peroxide results in increased glutathione metabolic process] which results in decreased abundance of the compound], in Oligodendrocyte Precursor Cells, Cells, Cultured (PMID 15228596)
- Acetylcysteine inhibits the reaction [[lipopolysaccharide, E coli O55-B5 affects glutathione metabolic process] which results in decreased abundance of the compound], in Brain, Neuroglia, Cell Line, Transformed (PMID 30529211)
- Acetylcysteine inhibits the reaction [[tert-Butylhydroperoxide affects glutathione metabolic process] which results in decreased abundance of the compound], in Jejunum (PMID 34303734)
- Acetylcysteine inhibits the reaction [[tributyltin affects glutathione metabolic process] which results in decreased abundance of the compound], in Cerebral Cortex (PMID 26079211)
- Acetylcysteine promotes the reaction [caryophyllene inhibits the reaction [[lipopolysaccharide, E coli O55-B5 affects glutathione metabolic process] which results in decreased abundance of the compound]], in Brain, Neuroglia, Cell Line, Transformed (PMID 30529211)
- [Acetylcysteine results in increased glutathione metabolic process] which results in decreased abundance of the compound, in Myocytes, Cardiac, Cells, Cultured (PMID 21140131)
- [Acetylcysteine results in increased glutathione metabolic process] which results in increased abundance of the compound, in Oligodendroglia, Cells, Cultured (PMID 15228596)
- [Acetylcysteine results in increased glutathione metabolic process] which results in increased abundance of the compound, in Oligodendrocyte Precursor Cells, Cells, Cultured (PMID 15228596)
- [Acrolein affects glutathione metabolic process] which results in decreased abundance of the compound, in Brain, Mitochondria (PMID 34238125)
- [Acrolein results in increased glutathione metabolic process] which results in decreased abundance of the compound, in Hippocampus (PMID 29355571)
- [Acrolein results in increased glutathione metabolic process] which results in decreased abundance of the compound, in Cerebral Cortex (PMID 29355571)
- [Acrylamide affects glutathione metabolic process] which results in decreased abundance of the compound, in Erythrocytes (PMID 25934431)
- [Acrylamide affects glutathione metabolic process] which results in decreased abundance of the compound, in PC12 Cells (PMID 27920337, 28137608)
- [Acrylamide affects glutathione metabolic process] which results in decreased abundance of the compound, in Testis (PMID 36598108, 37987225)
- [Acrylamide affects glutathione metabolic process] which results in decreased abundance of the compound, in Ganglia, Spinal, Neurons, Cells, Cultured (PMID 36154307)
- [Acrylamide affects glutathione metabolic process] which results in decreased abundance of the compound, in Cerebral Cortex (PMID 38043637)
- [Acrylamide results in increased glutathione metabolic process] which results in decreased abundance of the compound, in PC12 Cells (PMID 29426002)
- [Acrylamide results in increased glutathione metabolic process] which results in decreased abundance of the compound, in Blood (PMID 29913234)
- [Acrylamide results in increased glutathione metabolic process] which results in decreased abundance of the compound, in Kidney (PMID 29913234)
- [Acrylamide results in increased glutathione metabolic process] which results in decreased abundance of the compound, in Liver (PMID 29913234)
- [Acrylamide results in increased glutathione metabolic process] which results in decreased abundance of the compound, in Brain (PMID 29913234)
- [Acrylamide results in increased glutathione metabolic process] which results in decreased abundance of the compound, in Lung (PMID 29913234)
- [Acrylamide results in increased glutathione metabolic process] which results in decreased abundance of the compound, in Testis (PMID 29913234)
- ACSL3 protein inhibits the reaction [[7,8-Dihydro-7,8-dihydroxybenzo(a)pyrene 9,10-oxide affects glutathione metabolic process] which results in decreased abundance of the compound], in Hippocampus, Neurons, Cells, Cultured (PMID 39826883)
- Adenosine Triphosphate inhibits the reaction [[Sunitinib affects glutathione metabolic process] which results in decreased abundance of the compound], in Heart (PMID 32131635)
- [[Aflatoxin B1 co-treated with Ethanol] affects glutathione metabolic process] which results in decreased abundance of the compound, in Liver (PMID 32894639)
- Agmatine inhibits the reaction [[Rotenone affects glutathione metabolic process] which results in decreased abundance of the compound], in Mesencephalon (PMID 30001633)
- agomelatine inhibits the reaction [[Dietary Fats results in increased glutathione metabolic process] which results in decreased abundance of the compound], in Kidney (PMID 34081941)
- [[Air Pollutants results in increased abundance of Particulate Matter] which results in increased glutathione metabolic process] which results in decreased abundance of the compound, in Plasma (PMID 28106813)
- allicin inhibits the reaction [[Cyclosporine affects glutathione metabolic process] which results in decreased abundance of the compound], in Kidney (PMID 27596067)
- [Alloxan affects glutathione metabolic process] which results in decreased abundance of the compound, in Serum (PMID 36297317)
- alpha-pinene inhibits the reaction [[amyloid beta-protein (1-42) affects glutathione metabolic process] which results in decreased abundance of the compound], in Hippocampus (PMID 35174932)
- alpha-pinene inhibits the reaction [[Isoproterenol affects glutathione metabolic process] which results in decreased abundance of the compound], in Plasma (PMID 32602371)
- alpha-pinene inhibits the reaction [[Isoproterenol affects glutathione metabolic process] which results in decreased abundance of the compound], in Heart (PMID 32602371)
- [alpha-Tocopherol affects glutathione metabolic process] which results in increased abundance of the compound, in Esophagus (PMID 18547560)
- alpha-Tocopherol inhibits the reaction [[Camptothecin affects glutathione metabolic process] which results in decreased abundance of the compound], in Heart (PMID 25304969)
- alpha-Tocopherol inhibits the reaction [[Mercuric Chloride affects glutathione metabolic process] which results in decreased abundance of the compound], in Testis (PMID 32134168)
- [Aluminum Chloride affects glutathione metabolic process] which results in decreased abundance of the compound, in Erythrocytes (PMID 25934431)
- [Aluminum Chloride affects glutathione metabolic process] which results in decreased abundance of the compound, in Brain (PMID 32383521)
- [[Aluminum Chloride co-treated with Acrylamide] affects glutathione metabolic process] which results in decreased abundance of the compound, in Erythrocytes (PMID 25934431)
- [[Aluminum Chloride results in increased abundance of Aluminum] which affects glutathione metabolic process] which results in decreased abundance of the compound, in Brain (PMID 32959702)
- [Aluminum Chloride results in increased glutathione metabolic process] which results in decreased abundance of the compound, in Hippocampus (PMID 36447373)
- [aluminum nitrate results in increased glutathione metabolic process] which results in decreased abundance of the compound, in Brain (PMID 29886234)
- AM 1241 inhibits the reaction [[Thioacetamide affects glutathione metabolic process] which results in decreased abundance of the compound], in Liver (PMID 33503444)
- Amiloride inhibits the reaction [[Doxorubicin affects glutathione metabolic process] which results in decreased abundance of the compound], in Hippocampus (PMID 34656704)
- Amlodipine inhibits the reaction [[Acetaminophen affects glutathione metabolic process] which results in decreased abundance of the compound], in Liver (PMID 29441826)
- [Ammonia results in increased glutathione metabolic process] which results in decreased abundance of the compound, in Astrocytes, Cell Line, Tumor (PMID 26318273)
- [Ammonium Chloride results in increased glutathione metabolic process] which results in decreased abundance of the compound, in Serum (PMID 30508503)
- [amorolfine affects glutathione metabolic process] which results in decreased abundance of the compound, in Lens, Crystalline, Cells, Cultured (PMID 34890705)
- [amyloid beta-protein (1-42) affects glutathione metabolic process] which results in decreased abundance of the compound, in Hippocampus (PMID 34111468, 35174932)
- [amyloid beta-protein (1-42) affects glutathione metabolic process] which results in decreased abundance of the compound, in Brain, Synaptosomes (PMID 38108610)
- [amyloid beta-protein (1-42) results in increased glutathione metabolic process] which results in decreased abundance of the compound, in Hippocampus (PMID 35868426)
- andrographolide inhibits the reaction [[Freund's Adjuvant results in increased glutathione metabolic process] which results in decreased abundance of the compound], in Hindlimb, Foot (PMID 32061742)
- [anethole affects glutathione metabolic process] which results in decreased abundance of the compound, in Blood (PMID 22317828)
- [anethole affects glutathione metabolic process] which results in decreased abundance of the compound, in Liver (PMID 22317828)
- anethole inhibits the reaction [[Isoproterenol affects glutathione metabolic process] which results in decreased abundance of the compound], in Heart, Mitochondria (PMID 35430261)
- Anthocyanins inhibits the reaction [[Paraquat results in increased glutathione metabolic process] which results in decreased abundance of the compound], in Alveolar Epithelial Cells, Cell Line (PMID 30403199)
- [Apigenin affects glutathione metabolic process] which results in decreased abundance of the compound, in Leydig Cells, Cell Line, Tumor (PMID 31201582)
- Apigenin inhibits the reaction [[[Arsenic Trioxide results in increased abundance of Arsenic] which affects glutathione metabolic process] which results in decreased abundance of the compound], in PC12 Cells (PMID 37730986)
- Apigenin inhibits the reaction [[Isoproterenol results in increased glutathione metabolic process] which results in decreased abundance of the compound], in Myoblasts, Cardiac, Cell Line (PMID 30152906)
- apple polyphenol extract inhibits the reaction [[Ethanol affects glutathione metabolic process] which results in decreased abundance of the compound], in Hippocampus (PMID 32360496)
- [Arachidonic Acid metabolite results in increased glutathione metabolic process] which results in increased abundance of the compound, in Astrocytes (PMID 27012417)
- [Arginine affects glutathione metabolic process] which results in decreased abundance of the compound, in Pancreas (PMID 32569593)
- [aristolochic acid I affects glutathione metabolic process] which results in decreased abundance of the compound, in Liver (PMID 35850572)
- [aroclor 1260 affects glutathione metabolic process] which results in decreased abundance of the compound, in Testis (PMID 27581792)
- [Arsenic affects glutathione metabolic process] which results in decreased abundance of the compound, in Mitochondria, Liver (PMID 24295472)
- [Arsenic affects glutathione metabolic process] which results in decreased abundance of the compound, in Testis (PMID 36813806)
- [Arsenic affects glutathione metabolic process] which results in decreased abundance of the compound, in Liver (PMID 25062976, 36850985)

Compound: Glutathione (MeSH D005978)
